Integrated signaling networks and tumor cellular bioenergetics
Tumor bioenergetics: An emerging avenue for cancer metabolism targeted therapy. Hyun Jung Kee, et al. BMB Rep. 2014 Mar;47(3):158-166. PMC4163877, F2

Integrated signaling networks and tumor cellular bioenergetics. Tumor cell growth and survival require both oncogenic growth signals and sufficient metabolic flux that supports both biosynthesis of macromolecules like nucleotides, proteins and lipids, as well as ATP production. Oncogenic growth factor receptor signaling conveyed through PI3K-Akt can upregulate glycolysis, thereby providing sufficient cellular bioenergetics to support mTOR mediated cancer progression. AMPK signaling senses cellular energy stress, and downmodulates energy-consuming processes (e.g. mTOR driven biosynthetic pathways). The LKB1-AMPK pathway and PI3K-AKT-mTOR pathway have a cross-talk through a molecular convergence point TSC2, consolidating the emerging intimate relationship between physiological control of metabolism and cancer growth.

Text mining of the figure suggests these Homo sapiens genes: AAMP, TSC2, TSC1, MTOR
